(E)-2-(4-hydroxyphenyl)-N-(sulfonatooxy)ethenimidothioate (cpd31406) in ModelSEED biochemistry

formula C8H7NO5S2, charge -2, mass 262.275; SMILES O=S(=O)([O-])O[N-]C(=S)Cc1ccc(O)cc1; InChIKey MLNPZAAAEMGPJE-UHFFFAOYSA-L

MetaCyc CPD-20055

Formed in:
- H2O + sinalbin <=> D-Glucose + H+ + (E)-2-(4-hydroxyphenyl)-N-(sulfonatooxy)ethenimidothioate (rxn44263)
Consumed in:
- (E)-2-(4-hydroxyphenyl)-N-(sulfonatooxy)ethenimidothioate => Sulfate + 4-hydroxybenzyl isothiocyanate (rxn47617)